Agonist binding to opioid receptors induces pertussis toxin sensitive G protein coupling and activation, followed by rapid phosphorylation of the receptor by G–protein–coupled receptor kinases (GRKs)
Targeting opioid dysregulation in depression for the development of novel therapeutics. Caroline A Browne, et al. Pharmacol Ther. ;201:51-76. PMC6859062, Figure 1

Agonist binding to opioid receptors induces pertussis toxin sensitive G protein coupling and activation, followed by rapid phosphorylation of the receptor by G–protein–coupled receptor kinases (GRKs). Subsequently, the Gα and Gβγ subunits dissociate to modulate ion channel conductance and several secondary messengers. Gα rapidly activates inwardly rectifying potassium channels resulting in hyperpolarization of the cell. The Gα subunit also inhibits adenylate cyclase activity and induces phospholipase C /protein kinase C (PLCβ/PKC) signaling. Inhibition of calcium conductance and the subsequent reduction in calcium dependent neurotransmitter release is regulated by the Gβγ subunit, which can also induce phosphatidylinositol–4, 5–bisphosphate 3–kinase (PI3K)/AKT pathway. Desensitization of phosphorylated opioid receptors is dependent on β–arrestin, which interferes with further G protein coupling. Following β–arrestin desensitization, the AP2 adaptor complex facilitates clathrin–mediated endocytosis into vesicles. Receptor internalization is then followed by recycling or lysosomal degradation. Agonist–stimulated β–arrestin also scaffolds mitogen activated protein kinase (MAPK) kinases, which effect robust activation of downstream signaling pathways including extracellular signal–regulated kinase (ERK), c–Jun N–terminal Kinase (JNK) and p38.
